Proposed intracellular mechanism of GRP78 and protein kinase A (PKA) signaling pathway activation by vaspin on basal and IGF-1 and gonadotropin-induced steroid synthesis in ovarian cells
Role of vaspin in porcine ovary: effect on signaling pathways and steroid synthesis via GRP78 receptor and protein kinase A. Patrycja Kurowska, et al. Biol Reprod. 2020 May;102(6):1290-1305. PMC7703729, F8

Candidate Homo sapiens genes, from OCR of the figure and alias matching: LHCGR, ESR2, CYP11A1, STAR, PGR, CYP17A1, CYP19A1, FSHR
